GMP biosynthesis via salvage pathway in Cronobacter sakazakii (strain ATCC BAA-894) (Enterobacter sakazakii)

Class: Purine metabolism

Sub-pathway: GMP from guanine
Step 1 of 1: Xanthine-guanine phosphoribosyltransferase, gene gpt (ESA_03115), UniProt A7MEN2, EC 2.4.2.-, 2.4.2.22
  guanine + 5-phospho-alpha-D-ribose 1-diphosphate => GMP + diphosphate [RHEA:25424]
  xanthine + 5-phospho-alpha-D-ribose 1-diphosphate => XMP + diphosphate [RHEA:10800]
  hypoxanthine + 5-phospho-alpha-D-ribose 1-diphosphate => IMP + diphosphate [RHEA:17973]
  Cofactors: Mg(2+)
  Location: Cell inner membrane; Peripheral membrane protein
  Function: Purine salvage pathway enzyme that catalyzes the transfer of the ribosyl-5-phosphate group from 5-phospho-alpha-D-ribose 1-diphosphate (PRPP) to the N9 position of the 6-oxopurines guanine and xanthine to form the corresponding ribonucleotides GMP (guanosine 5'-monophosphate) and XMP (xanthosine 5'-monophosphate), with the release of PPi. To a lesser extent, also acts on hypoxanthine.
  Evidence for the pathway: by sequence model
